Candidate Homo sapiens genes, from OCR of the figure and alias matching: TLR2, CXCR2, TXNIP

Caption: NETosis in neutrophils. (Suicidal NETosis). Step 1: Activation of PKC-α: Various agents such as PMA directly stimulate PKC-α. Additionally, increased intracellular Ca2⁺ due to antibodies and the calcium ionophore A23187 elevate intracellular calcium levels, subsequently activating PKC-α. FGFR activation triggers PLC-γ, producing DAG to enhance PKC-α activity. Step 2: Cascade of Biochemical Reactions: PKC-α initiates the RAF kinase/threonine protein kinase/mitogen-activated protein kinase/extracellular signal-regulated kinase (RAF/MEK/ERK) signaling pathway, which then stimulates NOX, leading to ROS production. Step 3: ROS-Mediated Dissociation and Granule Release: Elevated ROS levels cause the oxidative dissociation of Trx from TXNIP, releasing Trx. Furthermore, ROS facilitates the release of azurophilic granules containing MPO, elastase, and cathepsin, which are crucial for the nuclear processes involved in suicidal NETosis. Step 4: Activation of PAD4: Increased intracellular calcium, due to the calcium ionophore A23187 and antibodies, can directly activate PAD4. Furthermore, freed Trx offers an alternative activation route for PAD4, distinctively without utilizing its oxidoreductive function. Step 5: Inflammatory Signaling Loop: CXCR activation by IL-8 initiates the PI3K/PKB pathway, promoting downstream signaling that activates NF-κB. NF-κB activation, stimulated by the PI3K/PKB pathway and TXNIP after dissociation from TRX, enhances iNOS production. This is essential for NO generation, which exacerbates inflammation and reinforces the suicidal NETosis feedback loop. Step 6: Histone Citrullination and NET Formation: PAD4 converts arginine to citrulline in histones, leading to histone citrullination and promoting NET formation, essential for both types of NETosis. (Vital NETosis). Step 1: Bacterial Induction and Calcium Elevation Pathway: Bacteria like E. coli and S. aureus, or bacterial-specific molecular patterns recognized by PRRs, induce vital NETosis. Activation of receptors such as TLR-2, TLR-4, and CR raises intracellular Ca2⁺ levels, facilitating PAD4 activation. Step 2: Activation of PAD4 and Histone Modification: similar to suicidal NETosis, elevated Ca2⁺ levels activate PAD4, which then mediates histone citrullination. Step 3: Histone Decondensation and NET Release: histone citrullination causes decondensation, and in vital NETosis, NETs are released from vesicles without causing membrane rupture or neutrophil death. (NETosis: neutrophil extracellular trap formation; PKC-α: protein kinase C alpha; PMA: phorbol myristate acetate; FGFR: fibroblast growth factor receptor; PLC-γ: phospholipase C-gamma; DAG: diacylglycerol; RAF/MEK/ERK—RAF kinase/mitogen-activated protein kinase/extracellular signal-regulated kinase signaling pathway; NOX: NADPH oxidase; ROS: reactive oxygen species; Trx: thioredoxin; TXNIP: thioredoxin interacting protein; MPO: myeloperoxidase; PAD-4: peptidylarginine deiminase 4; CXCR: C-X-C motif chemokine receptor; IL-8: interleukin 8; PI3K/PKB: phosphoinositide 3-kinases/protein kinase B signaling pathway; NF-κB: nuclear factor kappa-light-chain-enhancer of activated B cells; iNOS: inducible nitric oxide synthase; NO: nitric oxide; PRRs: pattern recognition receptors; TLR-2, TLR-4: toll-like receptor 2, toll-like receptor 4; CR: complement receptor)
Paper: Exploring Immune Redox Modulation in Bacterial Infections: Insights into Thioredoxin-Mediated Interactions and Implications for Understanding Host–Pathogen Dynamics. Omer M. A. Dagah, et al. Antioxidants (Basel). 2024 May;13(5). PMC11117976, F3
Pathway figure: NETosis in neutrophils
